Category: Nuclear RNase P complex subunits
Organism: Homo sapiens
Source: HGNC, mainclass

Members (10):
1. POP1, POP4, POP5, POP7, RPP14, RPP21, RPP25, RPP30, RPP38, RPP40